SMURF1 (SMAD specific E3 ubiquitin protein ligase 1)
Signalling relations curated in SPIKE. Organism: Homo sapiens.

- Member of: SMURF1/2 (family)
- Downstream: SMURF1 inhibits (-) PRICKLE1 by ubiquitination [Narimatsu 2009, PMID 19379695]
- Downstream: SMURF1 inhibits (-) SMAD7 by ubiquitination [Ebisawa 2001, PMID 11278251]
- Downstream: SMURF1 inhibits (-) TGFBR1 by ubiquitination [Ebisawa 2001, PMID 11278251]
- Downstream: SMURF1 inhibits (-) RHOA by ubiquitination [Ozdamar 2005, PMID 15761148]
- Interacts with: RNF11 (Y2H) [PMID 15231748]; SMAD3 (Y2H) [PMID 15231748]; SMAD7 [PMID 11278251]; SMAD5 (Y2H) [PMID 15231748]; RHOA (IP) [PMID 15710384]; SMAD1 (IP) [PMID 15231748, 19914168]; PARD6A [PMID 15761148]; RUNX2 (Y2H) [PMID 16299379, 17145710]; SMAD2 (Y2H) [PMID 15231748]